1-acyl-sn-glycero-3-phosphoglycerol (Saccharomyces cerevisiae): relations recorded in KEGG
The pairs below are inferred automatically from reactions and complexes. Any citations are for those, not for the pair itself.

1-acyl-sn-glycero-3-phosphoglycerol is used to produce coenzyme A [PMID 20025994]; phosphatidylglycerol [PMID 20025994].
1-acyl-sn-glycero-3-phosphoglycerol reacts with acyl-CoA [PMID 20025994].